Key Signaling Pathways in Psoriasis: Recent Insights from Antipsoriatic Therapeutics
Key Signaling Pathways in Psoriasis: Recent Insights from Antipsoriatic Therapeutics. Hakim Ben Abdallah, et al. Psoriasis (Auckl). 2021;11:83-97. PMC8254604, F2

Signal transduction and targets in psoriasis. (A) Fumaric acid esters (FAEs) lead to the release of NRF2, which induce and repress the expression of cytoprotective and proinflammatory cytokine genes, respectively. Also, FAEs directly inhibit NF-κB, and indirectly through induced HO-1 or inhibition of MSK1. (B) PDE4 inhibition results in increased cAMP, activating PKA and subsequent phosphorylation of the transcription factors CREB and ATF-1, which lead to increased gene expression of anti-inflammatory cytokines, and inhibition of NF-κB due to competition of the coactivators (CBP or p300). (C) TNF-α binds to TNFR, then complex 1 assembles and TAK1 activates the IKK complex and MAPKs (JNK and p38). The IKK complex phosphorylates IκBα, leading to the release of NF-κB. JNK and p38 activate AP1. Both AP1 and NF-κB increase proinflammatory gene expression. (D) IL-17A/F stimulates the IL-17 receptor complex leading to the recruitment of Act1 followed by TRAFs. The TRAF6 activates the TAK1 pathway with activation of NF-κB and AP1. TRAF2/5 recruits RNA binding proteins (eg, HuR, Arid5a) that promote mRNA stabilization of proinflammatory transcripts. Inhibition of the chaperone HSP90 results in reduced function of Act1 (E) Upon binding of IL-23 to its receptor complex, TYK2 and JAK2 activate and phosphorylate STAT3, which dimerizes and promotes the expression of proinflammatory genes and RORγt. JAKi may disrupt the signaling by targeting TYK2/JAK2. The inhibition of RORγt results in decreased Th17 differentiation and response. (F) Upon binding of piclodenoson to A3AR, the activity of PKB/Akt is inhibited, leading to reduced NF-κB activity. (G) Tapinarof binds to AhR, the AhR-Tapinarof complex heterodimerizes with ARNT leading to downregulation of inflammatory cytokines and upregulation of skin barrier proteins. Created with BioRender.com.

Candidate Homo sapiens genes, from OCR of the figure and alias matching: KEAP1, ATF1, TRAF2, TRAF6, EBP, STAT3, IL23R, AHR, ARNT
